Drug: Salmeterol (USAN/INN)
KEGG drug D05792

[Properties]
Formula: C25H37NO4
Exact mass: 415.2723
Mol weight: 415.56

[Efficacy]
Bronchodilator, beta2-Adrenergic receptor agonist

[Targets]
ADRB2

[Pathways of the targets]
Calcium signaling pathway (hsa04020)
cAMP signaling pathway (hsa04024)
Neuroactive ligand-receptor interaction (hsa04080)

[Metabolism]
Enzyme: CYP3A4

[Class]
Cardiovascular agent
DG01456  Adrenergic receptor agonist
DG01455  beta-Adrenergic receptor agonist
DG01452  beta2-Adrenergic receptor agonist
Metabolizing enzyme substrate
DG01633  CYP3A/CYP3A4 substrate
DG02913  CYP3A4 substrate

[Classification]
Anatomical Therapeutic Chemical (ATC) classification > R RESPIRATORY SYSTEM > R03 DRUGS FOR OBSTRUCTIVE AIRWAY DISEASES > R03A ADRENERGICS, INHALANTS > R03AC Selective beta-2-adrenoreceptor agonists > R03AC12 Salmeterol
Drug groups > Cardiovascular agent > DG01456  Adrenergic receptor agonist > DG01455  beta-Adrenergic receptor agonist > DG01452  beta2-Adrenergic receptor agonist > DG01051  Salmeterol
Drug groups > Metabolizing enzyme substrate > DG01633  CYP3A/CYP3A4 substrate > DG02913  CYP3A4 substrate > DG01051  Salmeterol
Target-based classification of drugs > G Protein-coupled receptors > Rhodopsin family > Adrenaline > ADRB2
Drug metabolizing enzymes and transporters [br08309.html] > Drug metabolizing enzymes

[Comment]
Phenethylamine derivative
Same as: C07241
ATC code: R03AC12
Chemical structure group: DG01051
Product (DG01051): D00687<JP/US>

[Cross-references]
CAS: 89365-50-4
PubChem: 47207453
ChEBI: 64064 9011
LigandBox: D05792
J-GLOBAL: J361.706H
